Relations of Homo sapiens GLIS2 in Comparative Toxicogenomics Database, through Pathway Commons
This database curates links between chemicals and genes. Its gene-to-gene pairs are inferred by rule, often only because both genes are linked to the same chemical, so the cited papers may not show a direct effect.

GLIS2 has its expression controlled by NOG [PMID 27188386].
GLIS2 is affected by 2,3,7,8-tetrachlorodibenzodioxine [PMID 20106945, 33387578]; 4,4'-sulfonyldiphenol [PMID 31601247]; Aflatoxin B2 alpha [PMID 30157460]; Arsenic [PMID 25304211]; Copper [PMID 31162603]; Resveratrol [PMID 23557933]; aflatoxin B1 [PMID 20106945, 30157460]; all-trans-retinoic acid [PMID 33167477]; benzo[a]pyrene diol epoxide I [PMID 19150397]; benzo[e]pyrene [PMID 30157460]; butanal [PMID 26079696]; cadmium atom [PMID 35301059]; chelator [PMID 31162603]; coumarin [PMID 35688186]; cyclosporin A [PMID 20106945, 25562108]; dorsomorphin [PMID 27188386]; doxorubicin [PMID 29803840]; fulvestrant [PMID 31601247]; gold molecular entity [PMID 34973136]; methapyrilene [PMID 30157460]; niclosamide [PMID 36318118]; paracetamol [PMID 29067470]; progesterone [PMID 18037150]; rifampicin [PMID 24552687]; sunitinib [PMID 31533062].
GLIS2 is affected by trichostatin A [PMID 24935251, 26272509, 27188386]; valproic acid [PMID 25979313, 26272509, 27188386, 28001369, 29154799].